Pathway: betaine biosynthesis via choline pathway
Organism: Escherichia coli O8 (strain IAI1)

Class: Amine and polyamine biosynthesis

Regulator: HTH-type transcriptional regulator BetI, gene betI (ECIAI1_0310), UniProt B7M2V7
  Function: Repressor involved in the biosynthesis of the osmoprotectant glycine betaine. It represses transcription of the choline transporter BetT and the genes of BetAB involved in the synthesis of glycine betaine (By similarity).

Sub-pathway: betaine aldehyde from choline (cytochrome c reductase route)
Step 1 of 1: Oxygen-dependent choline dehydrogenase, gene betA (ECIAI1_0308), UniProt B7M2V5, EC 1.1.99.1, 1.2.1.8
  choline + A = betaine aldehyde + AH2 [RHEA:17433]
  betaine aldehyde + NAD(+) + H2O = glycine betaine + NADH + 2 H(+) [RHEA:15305]
  Cofactors: FAD
  Function: Involved in the biosynthesis of the osmoprotectant glycine betaine. Catalyzes the oxidation of choline to betaine aldehyde and betaine aldehyde to glycine betaine at the same rate.
  Evidence for the pathway: by sequence model

Sub-pathway: betaine from betaine aldehyde
Step 1 of 1: Betaine aldehyde dehydrogenase, gene betB (ECIAI1_0309), UniProt B7M2V6, EC 1.2.1.8
  betaine aldehyde + NAD(+) + H2O => glycine betaine + NADH + 2 H(+) [RHEA:15305]
  Cofactors: K(+)
  Function: Involved in the biosynthesis of the osmoprotectant glycine betaine. Catalyzes the irreversible oxidation of betaine aldehyde to the corresponding acid.
  Evidence for the pathway: by sequence model
